Reaction: trans-2,3-Dehydroacyl-CoA (MNXM728528) + H2O (WATER) = a (3S)-3-hydroxyacyl-CoA (MNXM729189)
Not balanced or not checked.
Compounds:
- trans-2,3-Dehydroacyl-CoA (MNXM728528; keggC:C00658), C24H37N7O17P3S*, charge 0, SMILES [*]/C=C/C(=O)SCCNC(=O)CCNC(=O)[C@H](O)C(C)(C)COP(=O)(O)OP(=O)(O)OC[C@H]1O[C@@H](N2C=NC3=C2N=CN=C3N)[C@H](O)[C@@H]1OP(=O)(O)O
- H2O (WATER; mnx:WATER), H2O, charge 0, SMILES [H]O[H]
- a (3S)-3-hydroxyacyl-CoA (MNXM729189; chebi:57318), C24H35N7O18P3S*, charge -4, SMILES [*][C@H](O)CC(=O)SCCNC(=O)CCNC(=O)[C@H](O)C(C)(C)COP(=O)([O-])OP(=O)([O-])OC[C@H]1O[C@@H](N2C=NC3=C2N=CN=C3N)[C@H](O)[C@@H]1OP(=O)([O-])[O-]

The same reaction in each source database:
- KEGG: (3S)-3-Hydroxyacyl-CoA <=> trans-2,3-Dehydroacyl-CoA + H2O

Names: (3S)-3-hydroxyacyl-CoA hydro-lyase; enoyl-CoA hydratase; medium-chain-enoyl-CoA hydratase
EC numbers: 4.2.1.17 (enoyl-CoA hydratase); 4.2.1.74 (medium-chain-enoyl-CoA hydratase)
Source identifiers: KEGG R02685
MetaNetX MNXR147746
